NETs formation includes NOX-dependent (through NOX-ROS) and NOX-independent (through mtROS) pathways
Mitochondrial Plasticity and Glucose Metabolic Alterations in Human Cancer under Oxidative Stress—From Viewpoints of Chronic Inflammation and Neutrophil Extracellular Traps (NETs). Hui-Ting Lee, et al. Int J Mol Sci. 2024 Sep;25(17). PMC11395599, F3

NETs formation includes NOX-dependent (through NOX-ROS) and NOX-independent (through mtROS) pathways. Most NETs are eliminated uneventfully after completing their tasks (left lower part). A NETs cascade might happen and cause several adverse effects to the host, including cancer progression (right lower part). ALI: acute lung injury; CitH: citrullinated histone; JNK: c-Jun N-terminal kinase; LPS: lipopolysaccharide; MPO: myeloperoxidase; mtROS: mitochondrial ROS; NE: neutrophil elastase; NETs: neutrophil extracellular traps; NOX: NADPH oxidase; PKC: protein kinase C; PMA: Phorbol 12-myristate 13-acetate; PPP: Pentose phosphate pathway; PAD4: protein arginine deiminase 4; ROS: reactive oxygen species

Text mining of the figure suggests these Homo sapiens genes: SPINK5, PRRT2, PRKCA, PRKCB, PRKCD, PRKCE, PRKCG, PRKCH, PRKCI, PRKCQ, PRKCZ, PRKD3, IRF6, MAPK8, MAPK9, MAPK10, DECR1, PADI4, MPO, H1-0, H1-1, H1-2, H1-3, H1-4, H1-5, H1-6, H1-7, H1-8, H1-10, H2AB1, H2AJ, H2AZ2, H2AX, MACROH2A1, MACROH2A2, H2AZ1, H2AC1, H2AC6, H2AC7, H2AC12, H2AC14, H2AC21, H2AC20, H2AC25, H2BC1, H2BC3, H2BC5, H2BC9, H2BC11, H2BC12, H2BC13, H2BC14, H2BC15, H2BC17, H2BC18, H2BC19P, H2BC20P, H2BC21, H2BC26, H2BC12L, H2BW2, H2BW1, H3-4, H3-5, H4C7
